Curated chemical-gene interactions, Comparative Toxicogenomics Database
Organism: Homo sapiens

Effects on cell and tissue processes:
- the compound results in decreased lymphocyte activation, in Blood, Leukocytes, Mononuclear (PMID 6975313)

Compound: 2-cyclohexen-1-one (MeSH C028215)
